EC 6.3.4.9: biotin-[methylmalonyl-CoA-carboxytransferase] ligase (BRENDA)
Reaction: ATP + biotin + apo-[methylmalonyl-CoA:pyruvate carboxytransferase] = AMP + diphosphate + [methylmalonyl-CoA:pyruvate carboxytransferase]
Class: Ligases > Forming carbon-nitrogen bonds > Other carbon-nitrogen ligases
Synonyms: Biotin-[methylmalonyl-CoA-carboxyltransferase] synthetase, Biotin-methylmalonyl coenzyme A carboxyltransferase synthetase, Biotin-transcarboxylase synthetase, Methylmalonyl coenzyme A holotranscarboxylase synthetase, Synthetase, biotin-methylmalonyl coenzyme A carboxyltransferase, (+)-Biotin:methylmalonyl-CoA-pyruvate apocarboxyltransferase ligase (AMP), Biotin-apotranscarboxylase synthetase, biotin:apo[methylmalonyl-CoA:pyruvate carboxyltransferase] ligase (AMP-forming), Biotin-[methylmalonyl-CoA-carboxyltransferase] ligase
KEGG pathways: Biotin metabolism

Lane, M.D.; Young, D.L.; Lynen, F. The enzymatic synthesis of holotranscarboxylase from apotranscarboxylase and (+)-biotin. I. PURIFICATION OF THE APOENZYME AND SYNTHETASE; CHARACTERISTICS OF THE REACTION (1964), J. Biol. Chem., 239, 2858-2864.
Organisms: Propionibacterium freudenreichii subsp. shermanii
Natural substrates and products: ATP + biotin + apo-[methylmalonyl-CoA:pyruvate carboxyltransferase] -> ?
Substrates and products: ATP + biocytin + apo-[methylmalonyl-CoA:pyruvate carboxyltransferase] -> ?; ATP + biotin + apo-[methylmalonyl-CoA:pyruvate carboxyltransferase] -> AMP + diphosphate + [methylmalonyl-CoA:pyruvate carboxyltransferase]; CTP + biotin + apo-[methylmalonyl-CoA:pyruvate carboxyltransferase] -> CMP + diphosphate + [methylmalonyl-CoA:pyruvate carboxyltransferase] (23% of the activity relative to ATP); GTP + biotin + apo-[methylmalonyl-CoA:pyruvate carboxyltransferase] -> GMP + diphosphate + [methylmalonyl-CoA:pyruvate carboxyltransferase] (18% of the activity relative to ATP); ITP + biotin + apo-[methylmalonyl-CoA:pyruvate carboxyltransferase] -> IMP + diphosphate + [methylmalonyl-CoA:pyruvate carboxyltransferase] (5% of the activity relative to ATP); UTP + biotin + apo-[methylmalonyl-CoA:pyruvate carboxyltransferase] -> UMP + diphosphate + [methylmalonyl-CoA:pyruvate carboxyltransferase] (4% of the activity relative to ATP)
Metals and ions: Mg2+ (divalent metal ion required); Mg2+ (Mg2+ or Mn2+); Mn2+ (divalent metal ion required, Mg2+ or Mn2+)
Activators (+): sulfhydryl compounds (activate)
Inhibitors (-): (+)-biotin methyl ester; (+)-Homobiotin; DL-O-Heterobiotin; EDTA
KM: 0.00042 mM for (+)-biotin; 0.002 mM for biotin
pH optimum: 7.5
pH range: 6-8 (6.0: about 45% of maximal activity, 8.0: about 20% of maximal activity)

Shenoy, B.C.; Wood, H.G. Purification and properties of the synthetase catalyzing the biotination of the aposubunit of transcarboxylase from Propionibacterium shermanii (1988), FASEB J., 2, 2396-2401.
Organisms: Propionibacterium freudenreichii subsp. shermanii
Substrates and products: ATP + biotin + 1.3 S subunit of apotranscarboxylase -> ?; ATP + biotin + apo-[methylmalonyl-CoA:pyruvate carboxyltransferase] -> AMP + diphosphate + [methylmalonyl-CoA:pyruvate carboxyltransferase]
Metals and ions: Co2+ (affinity of the enzyme towards metal in decreasing order: Zn2+, Ni2+, Mn2+, Co2+, Mg2+, Km: 0.0017 mM); Mg2+ (divalent metal ion required); Mg2+ (affinity of the enzyme towards metal in decreasing order: Zn2+, Ni2+, Mn2+, Co2+, Mg2+); Mg2+ (Km: 0.0019 mM); Mn2+ (affinity of the enzyme towards metal in decreasing order: Zn2+, Ni2+, Mn2+, Co2+, Mg2+); Mn2+ (Km: 0.0015 mM); Ni2+ (affinity of the enzyme towards metal in decreasing order: Zn2+, Ni2+, Mn2+, Co2+, Mg2+, Km: 0.0013 mM); Zn2+ (affinity of the enzyme towards metal in decreasing order: Zn2+, Ni2+, Mn2+, Co2+, Mg2+, Km: 0.0003 mM)
Inhibitors (-): Co2+ (activates, inhibition at high concentrations); Cu2+; EDTA; Hg2+; Zn2+ (activates, inhibition at high concentrations)
KM: 0.0009 mM for 1.3 S subunit of apotranscarboxylase; 0.038 mM for ATP
Specific activity: 0.0124 µmol/min/mg
Subunits: monomer (1 * 30000, SDS-PAGE)
Molecular weight: 30000 Da (gel filtration)
pH optimum: 6
Temperature optimum: 37 °C
Temperature range: 20-60 °C (about 30% of maximal activity at 20°C and 60°C)
Stability: divalent metal is required for storage stability, Mg2+, Mn2+, Co2+, Zn2+, or Ni2+; loses activity by repeated freezing and thawing
Storage: -20°C, stable for 6 months

Wood, H.G.; Harmon, F.R.; Wuhr, B.; Hubner, K.; Lynen, F. Comparison of the biotination of apotranscarboxylase and its aposubunits. Is assembly essential for biotination ? (1980), J. Biol. Chem., 255, 7397-7409.
Organisms: Propionibacterium freudenreichii subsp. shermanii
Substrates and products: ATP + biotin + apo-[methylmalonyl-CoA:pyruvate carboxyltransferase] -> AMP + diphosphate + [methylmalonyl-CoA:pyruvate carboxyltransferase] (covalent attachment of biotin to the epsilon amino group to specific lysines of the enzyme); ATP + biotin + apo-[methylmalonyl-CoA:pyruvate carboxyltransferase] -> AMP + diphosphate + [methylmalonyl-CoA:pyruvate carboxyltransferase] (biotination of the apo-1.3SE subunit, MW 12000, the apo6SE, MW 144000, and the complete apotranscarboxylase, MW 1200000, occurs at approximately the same rates. Biotination occurs only on the 1.3SE subunit of the apotranscarboxylase)
pH optimum: 7.2
pH range: 6.4-7.4 (6.4: about 70% of maximal activity, 7.4: about 80% of maximal activity)

Lane, M.D.; Rominger, K.L.; Young, D.L.; Lynene, F. The enzymatic synthesis of holotranscarboxylase from apotranscarboxylase and (+)-biotin. II. INVESTIGATION OF THE REACTION MECHANISM. (1964), J. Biol. Chem., 239, 2865-2871.
Organisms: Propionibacterium freudenreichii subsp. shermanii
Reaction and mechanism: ATP + biotin + apo-[methylmalonyl-CoA:pyruvate carboxytransferase] = AMP + diphosphate + [methylmalonyl-CoA:pyruvate carboxytransferase] (mechanism, (+)-biotinyl-5'-AMP is an intermediate in holotranscarboxylase synthesis)
Substrates and products: ATP + biotin + apo-[methylmalonyl-CoA:pyruvate carboxyltransferase] -> AMP + diphosphate + [methylmalonyl-CoA:pyruvate carboxyltransferase] (specific for (+)-biotin)
KM: 0.00042 mM for (+)-biotin